Ctcf (MGI:MGI:109447)
Organism: Mus musculus
Type: Gene Ontology causal activity model

Annotated activities:
- Ctcf has DNA binding [PMID 15340049]
- Ctcf has chromatin binding [PMID 23804403]
- Ctcf has chromatin binding; input Pck1 [PMID 22780989]
- Ctcf acts causally upstream of or within random inactivation of X chromosome [PMID 11743158]
- Ctcf acts causally upstream of or within negative regulation of gene expression via chromosomal CpG island methylation [PMID 14716017]
- Ctcf acts causally upstream of or within genomic imprinting [PMID 12461525]
- Ctcf acts causally upstream of or within negative regulation of transcription by RNA polymerase II (input Fas; input Sfrp1) [PMID 24105743]
- Ctcf acts causally upstream of or within epigenetic regulation of gene expression [PMID 12461525]
- Ctcf acts causally upstream of or within genomic imprinting (input H19) [PMID 14716017]
- Ctcf acts causally upstream of or within regulation of DNA-templated transcription [PMID 15143173]
- Ctcf acts causally upstream of or within DNA methylation-dependent constitutive heterochromatin formation (input Fas; input Sfrp1) [PMID 24105743]
- Ctcf has sequence-specific DNA binding [PMID 11743158, PMID 12075007]
Other statements:
- Ctcf (located in nucleus (part of spermatocyte; part of testis)) [PMID 12011441]
- Ctcf (located in nucleus) [PMID 12075007]